monoisobutyl phthalate (cpd46663) in ModelSEED biochemistry

formula C12H13O4, charge -1, mass 221.232; SMILES CC(C)COC(=O)c1ccccc1C(=O)[O-]; InChIKey RZJSUWQGFCHNFS-UHFFFAOYSA-M

Synonyms: 2-(isobutoxycarbonyl)benzoic acid; 2-[(2-methylpropoxy)carbonyl]benzoate; MIBP; monoisobutyl phthalic acid

MetaCyc CPD-25689

Formed in:
- H2O + DIBP => H+ + Isobutyl alcohol + monoisobutyl phthalate (rxn59131)
Consumed in:
- H2O + monoisobutyl phthalate => H+ + Phthalate + Isobutyl alcohol (rxn60009)